Pathway: AMP biosynthesis via salvage pathway
Organism: Streptococcus uberis (strain ATCC BAA-854 / 0140J)

Class: Purine metabolism

Sub-pathway: AMP from ADP
Step 1 of 1: Adenylate kinase, gene adk (SUB0089), UniProt B9DSX1, EC 2.7.4.3
  AMP + ATP = 2 ADP [RHEA:12973]
  Location: Cytoplasm
  Function: Catalyzes the reversible transfer of the terminal phosphate group between ATP and AMP. Plays an important role in cellular energy homeostasis and in adenine nucleotide metabolism.
  Evidence for the pathway: by sequence model

Sub-pathway: AMP from adenine
Step 1 of 1: Adenine phosphoribosyltransferase, gene apt (SUB1128), UniProt B9DUP2, EC 2.4.2.7
  AMP + diphosphate = 5-phospho-alpha-D-ribose 1-diphosphate + adenine [RHEA:16609]
  Location: Cytoplasm
  Evidence for the pathway: by sequence model
